Organism: Homo sapiens
Category: Metabolite Pathway / Metabolic

## Summary
Alanine (L-Alanine) is an α-amino acid that is used for protein biosynthesis. Approximately 8% of human proteins have alanine in their structures. The reductive lamination of pyruvate is effected by alanine transaminase. L-Alanine can be converted to pyruvic acid by alanine aminotransferase 1 reversibly coupled with interconversion of oxoglutaric acid and L-glutamic acid. L-Alanine can also be produced by alanine-glyoxylate transaminase with coupled interconversion of glyoxylate and glycine. L-Alanine will be coupled with alanyl tRNA by alanyl-tRNA synthetase to perform protein biosynthesis. Alanine can also be used to provide energy under fasting conditions. There are two pathways that can facilitate this: (1) alanine is converted to pyruvate to synthesize glucose via the gluconeogenesis pathway in liver tissue or (2) alanine converted into pyruvate moves into the TCA cycle to be oxidized in other tissues.

## Steps
1. Oxoglutaric acid + L-Alanine <=> Pyruvic acid + L-Glutamic acid; enzyme: Alanine aminotransferase 1 (GPT); EC 2.6.1.2; in Cytosol
2. Transport: Pyruvic acid [Cytosol] => Pyruvic acid [Mitochondrial Matrix]; transporter: Mitochondrial pyruvate carrier 1 (MPC1)
3. Pyruvic acid + Adenosine triphosphate + Hydrogen carbonate => Oxalacetic acid + Phosphate + Adenosine diphosphate; enzyme: Pyruvate carboxylase, mitochondrial (PC); EC 6.4.1.1; in Mitochondrial Matrix
4. Adenosine triphosphate + L-Alanine + tRNA(Ala) => Adenosine monophosphate + Pyrophosphate + L-Alanyl-tRNA(Ala); enzyme: Alanine--tRNA ligase, mitochondrial (AARS2); EC 6.1.1.7; in Mitochondrial Matrix
5. Glyoxylic acid + L-Alanine <=> Glycine + Pyruvic acid; enzyme: Serine--pyruvate aminotransferase (AGXT); in Mitochondrial Matrix

## Linked pathways
Citric Acid Cycle (SMP0000057) via Oxalacetic acid; Selenoamino Acid Metabolism (SMP0000029) via L-Alanine

## Proteins
Mitochondrial pyruvate carrier 1 (MPC1, Q9Y5U8); Serine--pyruvate aminotransferase (AGXT, P21549); Alanine--tRNA ligase, mitochondrial (AARS2, Q5JTZ9); Pyruvate carboxylase, mitochondrial (PC, P11498); Alanine aminotransferase 1 (GPT, P24298)

## Metabolites
Adenosine diphosphate; Adenosine monophosphate; Adenosine triphosphate; Glycine; Glyoxylic acid; Hydrogen carbonate; L-Alanine; L-Glutamic acid; Oxalacetic acid; Oxoglutaric acid; Phosphate; Pyrophosphate; Pyruvic acid

## References
PMID 961915, PMID 888947, PMID 1249058, PMID 1249059, PMID 7654687, PMID 14702039, PMID 15616553, PMID 9119391, PMID 1931970

Pathway: Alanine Metabolism (SMP0000055, PW000001)